Dexamethasone (part 8 of 41)
Homo sapiens, Comparative Toxicogenomics Database, MeSH D003907

- [INS protein co-treated with Dexamethasone co-treated with 1-Methyl-3-isobutylxanthine co-treated with Indomethacin co-treated with bisphenol S] results in decreased expression of CHAF1B mRNA (PMID 28628672)
- [INS protein co-treated with Dexamethasone co-treated with 1-Methyl-3-isobutylxanthine co-treated with Indomethacin co-treated with bisphenol A] results in decreased expression of CHD1 mRNA (PMID 28628672)
- [INS protein co-treated with Dexamethasone co-treated with 1-Methyl-3-isobutylxanthine co-treated with Indomethacin co-treated with bisphenol F] results in decreased expression of CHD1 mRNA (PMID 28628672)
- [INS protein co-treated with Dexamethasone co-treated with 1-Methyl-3-isobutylxanthine co-treated with Indomethacin co-treated with bisphenol S] results in decreased expression of CHD1 mRNA (PMID 28628672)
- [INS protein co-treated with Dexamethasone co-treated with 1-Methyl-3-isobutylxanthine co-treated with Indomethacin co-treated with bisphenol F] results in decreased expression of CHD2 mRNA (PMID 28628672)
- [INS protein co-treated with Dexamethasone co-treated with 1-Methyl-3-isobutylxanthine co-treated with Indomethacin co-treated with bisphenol F] results in decreased expression of CHD4 mRNA (PMID 28628672)
- [INS protein co-treated with Dexamethasone co-treated with 1-Methyl-3-isobutylxanthine co-treated with Indomethacin co-treated with bisphenol S] results in decreased expression of CHD4 mRNA (PMID 28628672)
- [INS protein co-treated with Dexamethasone co-treated with 1-Methyl-3-isobutylxanthine co-treated with Indomethacin co-treated with bisphenol F] results in increased expression of CHD8 mRNA (PMID 28628672)
- [INS protein co-treated with Dexamethasone co-treated with 1-Methyl-3-isobutylxanthine co-treated with Indomethacin co-treated with bisphenol A] results in decreased expression of CHD9 mRNA (PMID 28628672)
- [INS protein co-treated with Dexamethasone co-treated with 1-Methyl-3-isobutylxanthine co-treated with Indomethacin co-treated with bisphenol S] results in decreased expression of CHD9 mRNA (PMID 28628672)
- [INS protein co-treated with Dexamethasone co-treated with 1-Methyl-3-isobutylxanthine co-treated with Indomethacin co-treated with bisphenol A] results in decreased expression of CHI3L1 mRNA (PMID 28628672)
- [INS protein co-treated with Dexamethasone co-treated with 1-Methyl-3-isobutylxanthine co-treated with Indomethacin] results in decreased expression of CHI3L1 mRNA (PMID 28628672)
- [INS protein co-treated with Dexamethasone co-treated with 1-Methyl-3-isobutylxanthine co-treated with Indomethacin co-treated with bisphenol A] results in decreased expression of CHI3L2 mRNA (PMID 28628672)
- [INS protein co-treated with Dexamethasone co-treated with 1-Methyl-3-isobutylxanthine co-treated with Indomethacin] results in increased expression of CHI3L2 mRNA (PMID 28628672)
- [INS protein co-treated with Dexamethasone co-treated with 1-Methyl-3-isobutylxanthine co-treated with Indomethacin co-treated with bisphenol F] results in increased expression of CHIC2 mRNA (PMID 28628672)
- [INS protein co-treated with Dexamethasone co-treated with 1-Methyl-3-isobutylxanthine co-treated with Indomethacin co-treated with bisphenol S] results in increased expression of CHIC2 mRNA (PMID 28628672)
- [Dexamethasone co-treated with IL4 protein] results in increased expression of CHID1 mRNA (PMID 16357325)
- [Dexamethasone co-treated with IL4 protein] results in increased expression of CHID1 protein (PMID 16357325)
- IFNG protein inhibits the reaction [[Dexamethasone co-treated with IL4 protein] results in increased expression of CHID1 mRNA] (PMID 16357325)
- [INS protein co-treated with Dexamethasone co-treated with 1-Methyl-3-isobutylxanthine co-treated with Indomethacin co-treated with bisphenol A] results in increased expression of CHID1 mRNA (PMID 28628672)
- [INS protein co-treated with Dexamethasone co-treated with 1-Methyl-3-isobutylxanthine co-treated with Indomethacin co-treated with bisphenol F] results in increased expression of CHID1 mRNA (PMID 28628672)
- [INS protein co-treated with Dexamethasone co-treated with 1-Methyl-3-isobutylxanthine co-treated with Indomethacin co-treated with bisphenol F] results in decreased expression of CHKB mRNA (PMID 28628672)
- [INS protein co-treated with Dexamethasone co-treated with 1-Methyl-3-isobutylxanthine co-treated with Indomethacin co-treated with bisphenol F] results in increased expression of CHMP1A mRNA (PMID 28628672)
- [INS protein co-treated with Dexamethasone co-treated with 1-Methyl-3-isobutylxanthine co-treated with Indomethacin co-treated with bisphenol F] results in increased expression of CHMP4A mRNA (PMID 28628672)
- [INS protein co-treated with Dexamethasone co-treated with 1-Methyl-3-isobutylxanthine co-treated with Indomethacin co-treated with bisphenol S] results in increased expression of CHMP4A mRNA (PMID 28628672)
- [INS protein co-treated with Dexamethasone co-treated with 1-Methyl-3-isobutylxanthine co-treated with Indomethacin co-treated with bisphenol A] results in decreased expression of CHMP4B mRNA (PMID 28628672)
- [INS protein co-treated with Dexamethasone co-treated with 1-Methyl-3-isobutylxanthine co-treated with Indomethacin co-treated with bisphenol A] results in increased expression of CHRD mRNA (PMID 28628672)
- [INS protein co-treated with Dexamethasone co-treated with 1-Methyl-3-isobutylxanthine co-treated with Indomethacin co-treated with bisphenol A] results in increased expression of CHRDL1 mRNA (PMID 28628672)
- [INS protein co-treated with Dexamethasone co-treated with 1-Methyl-3-isobutylxanthine co-treated with Indomethacin co-treated with bisphenol F] results in increased expression of CHRDL1 mRNA (PMID 28628672)
- [INS protein co-treated with Dexamethasone co-treated with 1-Methyl-3-isobutylxanthine co-treated with Indomethacin] results in increased expression of CHRDL1 mRNA (PMID 28628672)
- [INS protein co-treated with Dexamethasone co-treated with 1-Methyl-3-isobutylxanthine co-treated with Indomethacin co-treated with bisphenol A] results in increased expression of CHST14 mRNA (PMID 28628672)
- [INS protein co-treated with Dexamethasone co-treated with 1-Methyl-3-isobutylxanthine co-treated with Indomethacin co-treated with bisphenol A] results in decreased expression of CHST2 mRNA (PMID 28628672)
- [INS protein co-treated with Dexamethasone co-treated with 1-Methyl-3-isobutylxanthine co-treated with Indomethacin] results in increased expression of CHST2 mRNA (PMID 28628672)
- Dexamethasone inhibits the reaction [TNF protein results in increased activity of CHUK protein] (PMID 15489888)
- [INS protein co-treated with Dexamethasone co-treated with 1-Methyl-3-isobutylxanthine co-treated with Indomethacin co-treated with bisphenol F] results in increased expression of CIAO3 mRNA (PMID 28628672)
- [acetyl methyl tetramethyl tetralin co-treated with Biotin co-treated with Pantothenic Acid co-treated with Dexamethasone co-treated with INS1 protein co-treated with 1-Methyl-3-isobutylxanthine co-treated with Thyroxine co-treated with TF protein] results in decreased expression of CIDEA mRNA (PMID 34323617)
- [INS protein co-treated with 1-Methyl-3-isobutylxanthine co-treated with Dexamethasone co-treated with Rosiglitazone co-treated with bisphenol AF] results in increased expression of CIDEA mRNA (PMID 31596606)
- [INS protein co-treated with 1-Methyl-3-isobutylxanthine co-treated with Dexamethasone co-treated with Rosiglitazone] results in increased expression of CIDEA mRNA (PMID 31596606)
- [acetyl methyl tetramethyl tetralin co-treated with Biotin co-treated with Pantothenic Acid co-treated with Dexamethasone co-treated with INS1 protein co-treated with 1-Methyl-3-isobutylxanthine co-treated with Thyroxine co-treated with TF protein] results in increased expression of CIDEC mRNA (PMID 34323617)
- [INS protein co-treated with Dexamethasone co-treated with 1-Methyl-3-isobutylxanthine co-treated with Indomethacin] results in increased expression of CIDEC mRNA (PMID 28628672)
- [quinoxyfen co-treated with Biotin co-treated with Pantothenic Acid co-treated with Dexamethasone co-treated with INS1 protein co-treated with 1-Methyl-3-isobutylxanthine co-treated with Thyroxine co-treated with TF protein] results in increased expression of CIDEC mRNA (PMID 34323617)
- [Rosiglitazone co-treated with 1-Methyl-3-isobutylxanthine co-treated with Dexamethasone co-treated with Indomethacin co-treated with INS protein] results in increased expression of CIDEC mRNA (PMID 23086663)
- [triflumizol co-treated with 1-Methyl-3-isobutylxanthine co-treated with Dexamethasone co-treated with Indomethacin co-treated with INS protein] results in increased expression of CIDEC mRNA (PMID 23086663)
- [INS protein co-treated with Dexamethasone co-treated with 1-Methyl-3-isobutylxanthine co-treated with Indomethacin] results in increased expression of CIDECP1 mRNA (PMID 28628672)
- [INS protein co-treated with Dexamethasone co-treated with 1-Methyl-3-isobutylxanthine co-treated with Indomethacin co-treated with bisphenol A] results in increased expression of CILP mRNA (PMID 28628672)
- [INS protein co-treated with Dexamethasone co-treated with 1-Methyl-3-isobutylxanthine co-treated with Indomethacin] results in increased expression of CILP mRNA (PMID 28628672)
- [INS protein co-treated with Dexamethasone co-treated with 1-Methyl-3-isobutylxanthine co-treated with Indomethacin co-treated with bisphenol S] results in increased expression of CINP mRNA (PMID 28628672)
- [INS protein co-treated with Dexamethasone co-treated with 1-Methyl-3-isobutylxanthine co-treated with Indomethacin] results in increased expression of CITED4 mRNA (PMID 28628672)
- [INS protein co-treated with Dexamethasone co-treated with 1-Methyl-3-isobutylxanthine co-treated with Indomethacin co-treated with bisphenol F] results in increased expression of CIZ1 mRNA (PMID 28628672)
- [INS protein co-treated with Dexamethasone co-treated with 1-Methyl-3-isobutylxanthine co-treated with Indomethacin co-treated with bisphenol S] results in decreased expression of CKAP4 mRNA (PMID 28628672)
- [INS protein co-treated with Dexamethasone co-treated with 1-Methyl-3-isobutylxanthine co-treated with Indomethacin co-treated with bisphenol F] results in decreased expression of CKAP5 mRNA (PMID 28628672)
- [INS protein co-treated with Dexamethasone co-treated with 1-Methyl-3-isobutylxanthine co-treated with Indomethacin co-treated with bisphenol A] results in increased expression of CKB mRNA (PMID 28628672)
- [INS protein co-treated with Dexamethasone co-treated with 1-Methyl-3-isobutylxanthine co-treated with Indomethacin co-treated with bisphenol A] results in increased expression of CKLF mRNA (PMID 28628672)
- [INS protein co-treated with Dexamethasone co-treated with 1-Methyl-3-isobutylxanthine co-treated with Indomethacin] results in increased expression of CKMT1A mRNA (PMID 28628672)
- [INS protein co-treated with Dexamethasone co-treated with 1-Methyl-3-isobutylxanthine co-treated with Indomethacin co-treated with bisphenol A] results in decreased expression of CKMT2 mRNA (PMID 28628672)
- [INS protein co-treated with Dexamethasone co-treated with 1-Methyl-3-isobutylxanthine co-treated with Indomethacin co-treated with bisphenol F] results in decreased expression of CKMT2 mRNA (PMID 28628672)
- [INS protein co-treated with Dexamethasone co-treated with 1-Methyl-3-isobutylxanthine co-treated with Indomethacin co-treated with bisphenol A] results in increased expression of CKS1B mRNA (PMID 28628672)
- [INS protein co-treated with Dexamethasone co-treated with 1-Methyl-3-isobutylxanthine co-treated with Indomethacin co-treated with bisphenol F] results in increased expression of CLBA1 mRNA (PMID 28628672)
- [INS protein co-treated with Dexamethasone co-treated with 1-Methyl-3-isobutylxanthine co-treated with Indomethacin co-treated with bisphenol A] results in decreased expression of CLCF1 mRNA (PMID 28628672)
- [INS protein co-treated with Dexamethasone co-treated with 1-Methyl-3-isobutylxanthine co-treated with Indomethacin co-treated with bisphenol A] results in decreased expression of CLCN1 mRNA (PMID 28628672)
- [INS protein co-treated with Dexamethasone co-treated with 1-Methyl-3-isobutylxanthine co-treated with Indomethacin co-treated with bisphenol F] results in increased expression of CLCN7 mRNA (PMID 28628672)
- Dexamethasone affects the reaction [IL1B protein affects the expression of CLDN4 mRNA] (PMID 35405071)
- 2-(4-morpholinyl)-8-phenyl-4H-1-benzopyran-4-one inhibits the reaction [Dexamethasone inhibits the reaction [sodium bisulfide results in decreased expression of CLDN5 protein]] (PMID 32404561)
- Dexamethasone inhibits the reaction [sodium bisulfide results in decreased expression of CLDN5 protein] (PMID 32404561)
- Dexamethasone inhibits the reaction [[sodium bisulfide results in increased abundance of Hydrogen Sulfide] which results in decreased expression of CLDN5 protein] (PMID 28741371)
- [INS protein co-treated with Dexamethasone co-treated with 1-Methyl-3-isobutylxanthine co-treated with Indomethacin co-treated with bisphenol A] results in increased expression of CLDN7 mRNA (PMID 28628672)
- [INS protein co-treated with Dexamethasone co-treated with 1-Methyl-3-isobutylxanthine co-treated with Indomethacin co-treated with bisphenol F] results in increased expression of CLDND2 mRNA (PMID 28628672)
- [INS protein co-treated with Dexamethasone co-treated with 1-Methyl-3-isobutylxanthine co-treated with Indomethacin co-treated with bisphenol S] results in increased expression of CLDND2 mRNA (PMID 28628672)
- [INS protein co-treated with Dexamethasone co-treated with 1-Methyl-3-isobutylxanthine co-treated with Indomethacin co-treated with bisphenol A] results in decreased expression of CLEC18B mRNA (PMID 28628672)
- [INS protein co-treated with Dexamethasone co-treated with 1-Methyl-3-isobutylxanthine co-treated with Indomethacin co-treated with bisphenol A] results in increased expression of CLEC3B mRNA (PMID 28628672)
- [INS protein co-treated with Dexamethasone co-treated with 1-Methyl-3-isobutylxanthine co-treated with Indomethacin] results in increased expression of CLEC3B mRNA (PMID 28628672)
- [INS protein co-treated with Dexamethasone co-treated with 1-Methyl-3-isobutylxanthine co-treated with Indomethacin co-treated with bisphenol S] results in decreased expression of CLEC4A mRNA (PMID 28628672)
- [Dexamethasone co-treated with 8-Bromo Cyclic Adenosine Monophosphate co-treated with 1-Methyl-3-isobutylxanthine] results in increased expression of CLIC3 mRNA (PMID 16997883)
- [INS protein co-treated with Dexamethasone co-treated with 1-Methyl-3-isobutylxanthine co-treated with Indomethacin co-treated with bisphenol A] results in decreased expression of CLIC4 mRNA (PMID 28628672)
- [INS protein co-treated with Dexamethasone co-treated with 1-Methyl-3-isobutylxanthine co-treated with Indomethacin co-treated with bisphenol F] results in decreased expression of CLIC4 mRNA (PMID 28628672)
- [INS protein co-treated with Dexamethasone co-treated with 1-Methyl-3-isobutylxanthine co-treated with Indomethacin co-treated with bisphenol S] results in increased expression of CLIP2 mRNA (PMID 28628672)
- [INS protein co-treated with Dexamethasone co-treated with 1-Methyl-3-isobutylxanthine co-treated with Indomethacin co-treated with bisphenol S] results in decreased expression of CLK1 mRNA (PMID 28628672)
- [INS protein co-treated with Dexamethasone co-treated with 1-Methyl-3-isobutylxanthine co-treated with Indomethacin co-treated with bisphenol A] results in decreased expression of CLMN mRNA (PMID 28628672)
- [INS protein co-treated with Dexamethasone co-treated with 1-Methyl-3-isobutylxanthine co-treated with Indomethacin co-treated with bisphenol S] results in decreased expression of CLMN mRNA (PMID 28628672)
- [INS protein co-treated with Dexamethasone co-treated with 1-Methyl-3-isobutylxanthine co-treated with Indomethacin] results in increased expression of CLMN mRNA (PMID 28628672)
- [INS protein co-treated with Dexamethasone co-treated with 1-Methyl-3-isobutylxanthine co-treated with Indomethacin co-treated with bisphenol A] results in increased expression of CLMP mRNA (PMID 28628672)
- [INS protein co-treated with Dexamethasone co-treated with 1-Methyl-3-isobutylxanthine co-treated with Indomethacin co-treated with bisphenol F] results in decreased expression of CLP1 mRNA (PMID 28628672)
- [INS protein co-treated with Dexamethasone co-treated with 1-Methyl-3-isobutylxanthine co-treated with Indomethacin co-treated with bisphenol F] results in increased expression of CLSTN1 mRNA (PMID 28628672)
- [INS protein co-treated with Dexamethasone co-treated with 1-Methyl-3-isobutylxanthine co-treated with Indomethacin co-treated with bisphenol A] results in increased expression of CLSTN2 mRNA (PMID 28628672)
- [INS protein co-treated with Dexamethasone co-treated with 1-Methyl-3-isobutylxanthine co-treated with Indomethacin co-treated with bisphenol A] results in increased expression of CMSS1 mRNA (PMID 28628672)
- [INS protein co-treated with Dexamethasone co-treated with 1-Methyl-3-isobutylxanthine co-treated with Indomethacin co-treated with bisphenol F] results in increased expression of CMSS1 mRNA (PMID 28628672)
- [INS protein co-treated with Dexamethasone co-treated with 1-Methyl-3-isobutylxanthine co-treated with Indomethacin co-treated with bisphenol A] results in increased expression of CMTM3 mRNA (PMID 28628672)
- [INS protein co-treated with Dexamethasone co-treated with 1-Methyl-3-isobutylxanthine co-treated with Indomethacin co-treated with bisphenol A] results in increased expression of CNBP mRNA (PMID 28628672)
- [INS protein co-treated with Dexamethasone co-treated with 1-Methyl-3-isobutylxanthine co-treated with Indomethacin co-treated with bisphenol F] results in increased expression of CNBP mRNA (PMID 28628672)
- [INS protein co-treated with Dexamethasone co-treated with 1-Methyl-3-isobutylxanthine co-treated with Indomethacin co-treated with bisphenol F] results in decreased expression of CNDP2 mRNA (PMID 28628672)
- [INS protein co-treated with Dexamethasone co-treated with 1-Methyl-3-isobutylxanthine co-treated with Indomethacin co-treated with bisphenol S] results in decreased expression of CNDP2 mRNA (PMID 28628672)
- [INS protein co-treated with Dexamethasone co-treated with 1-Methyl-3-isobutylxanthine co-treated with Indomethacin] results in decreased expression of CNN1 mRNA (PMID 28628672)
- [INS protein co-treated with Dexamethasone co-treated with 1-Methyl-3-isobutylxanthine co-treated with Indomethacin co-treated with bisphenol F] results in increased expression of CNN3 mRNA (PMID 28628672)
- [INS protein co-treated with Dexamethasone co-treated with 1-Methyl-3-isobutylxanthine co-treated with Indomethacin co-treated with bisphenol S] results in increased expression of CNN3 mRNA (PMID 28628672)
- [INS protein co-treated with Dexamethasone co-treated with 1-Methyl-3-isobutylxanthine co-treated with Indomethacin co-treated with bisphenol S] results in decreased expression of CNOT11 mRNA (PMID 28628672)
- [INS protein co-treated with Dexamethasone co-treated with 1-Methyl-3-isobutylxanthine co-treated with Indomethacin co-treated with bisphenol F] results in increased expression of CNOT4 mRNA (PMID 28628672)
- [INS protein co-treated with Dexamethasone co-treated with 1-Methyl-3-isobutylxanthine co-treated with Indomethacin co-treated with bisphenol A] results in increased expression of CNOT8 mRNA (PMID 28628672)
- [INS protein co-treated with Dexamethasone co-treated with 1-Methyl-3-isobutylxanthine co-treated with Indomethacin co-treated with bisphenol A] results in increased expression of CNPY3 mRNA (PMID 28628672)
- [INS protein co-treated with Dexamethasone co-treated with 1-Methyl-3-isobutylxanthine co-treated with Indomethacin co-treated with bisphenol A] results in increased expression of CNPY4 mRNA (PMID 28628672)
- [INS protein co-treated with Dexamethasone co-treated with 1-Methyl-3-isobutylxanthine co-treated with Indomethacin co-treated with bisphenol F] results in decreased expression of CNR1 mRNA (PMID 28628672)
- [INS protein co-treated with Dexamethasone co-treated with 1-Methyl-3-isobutylxanthine co-treated with Indomethacin] results in increased expression of CNR1 mRNA (PMID 28628672)
- [INS protein co-treated with Dexamethasone co-treated with 1-Methyl-3-isobutylxanthine co-treated with Indomethacin co-treated with bisphenol F] results in increased expression of COA3 mRNA (PMID 28628672)
- [INS protein co-treated with Dexamethasone co-treated with 1-Methyl-3-isobutylxanthine co-treated with Indomethacin co-treated with bisphenol A] results in increased expression of COA5 mRNA (PMID 28628672)
- [INS protein co-treated with Dexamethasone co-treated with 1-Methyl-3-isobutylxanthine co-treated with Indomethacin co-treated with bisphenol A] results in increased expression of COASY mRNA (PMID 28628672)
- PTH protein modified form inhibits the reaction [Dexamethasone results in increased expression of COL10A1 protein] (PMID 27608943)
- [INS protein co-treated with Dexamethasone co-treated with 1-Methyl-3-isobutylxanthine co-treated with Indomethacin co-treated with bisphenol F] results in decreased expression of COL12A1 mRNA (PMID 28628672)
- [INS protein co-treated with Dexamethasone co-treated with 1-Methyl-3-isobutylxanthine co-treated with Indomethacin co-treated with bisphenol S] results in decreased expression of COL12A1 mRNA (PMID 28628672)
- [Dexamethasone co-treated with 8-Bromo Cyclic Adenosine Monophosphate co-treated with 1-Methyl-3-isobutylxanthine] results in decreased expression of COL15A1 mRNA (PMID 16997883)
- [INS protein co-treated with Dexamethasone co-treated with 1-Methyl-3-isobutylxanthine co-treated with Indomethacin co-treated with bisphenol F] results in decreased expression of COL18A1 mRNA (PMID 28628672)
- [1-Methyl-3-isobutylxanthine co-treated with Dexamethasone co-treated with INS protein] inhibits the reaction [TGFB1 protein results in increased expression of COL1A1 mRNA] (PMID 26435214, 26806094)
- [1-Methyl-3-isobutylxanthine co-treated with Dexamethasone co-treated with INS protein] inhibits the reaction [TGFB1 protein results in increased expression of COL1A1 protein] (PMID 26435214, 26806094)
- cordycepin inhibits the reaction [pyrrolidine dithiocarbamic acid inhibits the reaction [[Dexamethasone co-treated with ascorbate-2-phosphate co-treated with beta-glycerophosphoric acid] results in increased expression of COL1A1 mRNA]] (PMID 34575692)
- [Dexamethasone co-treated with ascorbate-2-phosphate co-treated with beta-glycerophosphoric acid] results in increased expression of COL1A1 mRNA (PMID 34575692)
- Dexamethasone inhibits the reaction [TGFB1 protein results in increased expression of COL1A1 mRNA] (PMID 16430859)
- NLRC5 protein inhibits the reaction [[1-Methyl-3-isobutylxanthine co-treated with Dexamethasone co-treated with INS protein] inhibits the reaction [TGFB1 protein results in increased expression of COL1A1 mRNA]] (PMID 26806094)
- NLRC5 protein inhibits the reaction [[1-Methyl-3-isobutylxanthine co-treated with Dexamethasone co-treated with INS protein] inhibits the reaction [TGFB1 protein results in increased expression of COL1A1 protein]] (PMID 26806094)
- pyrrolidine dithiocarbamic acid inhibits the reaction [[Dexamethasone co-treated with ascorbate-2-phosphate co-treated with beta-glycerophosphoric acid] results in increased expression of COL1A1 mRNA] (PMID 34575692)
- [Rutin co-treated with Dexamethasone co-treated with ascorbate-2-phosphate co-treated with beta-glycerophosphoric acid] results in increased expression of COL1A1 mRNA (PMID 34562440)
- SIRT1 protein promotes the reaction [[1-Methyl-3-isobutylxanthine co-treated with Dexamethasone co-treated with INS protein] inhibits the reaction [TGFB1 protein results in increased expression of COL1A1 protein]] (PMID 26435214)
- Theophylline promotes the reaction [Dexamethasone inhibits the reaction [TGFB1 protein results in increased expression of COL1A1 mRNA]] (PMID 16430859)
- [INS protein co-treated with Dexamethasone co-treated with 1-Methyl-3-isobutylxanthine co-treated with Indomethacin co-treated with bisphenol S] results in increased expression of COL21A1 mRNA (PMID 28628672)
- IL1B protein inhibits the reaction [[TGFB3 protein co-treated with Ascorbic Acid co-treated with Dexamethasone] results in increased expression of COL2A1 mRNA] (PMID 26526931)
- PTH protein modified form inhibits the reaction [Dexamethasone results in decreased expression of COL2A1 protein] (PMID 27608943)
- Resveratrol inhibits the reaction [IL1B protein inhibits the reaction [[TGFB3 protein co-treated with Ascorbic Acid co-treated with Dexamethasone] results in increased expression of COL2A1 mRNA]] (PMID 26526931)
- [TGFB3 protein co-treated with Ascorbic Acid co-treated with Dexamethasone] results in increased expression of COL2A1 mRNA (PMID 26526931)
- [Dexamethasone co-treated with 8-Bromo Cyclic Adenosine Monophosphate co-treated with 1-Methyl-3-isobutylxanthine] results in decreased expression of COL4A6 mRNA (PMID 16997883)
- [INS protein co-treated with Dexamethasone co-treated with 1-Methyl-3-isobutylxanthine co-treated with Indomethacin co-treated with bisphenol A] results in decreased expression of COL4A6 mRNA (PMID 28628672)
- [INS protein co-treated with Dexamethasone co-treated with 1-Methyl-3-isobutylxanthine co-treated with Indomethacin co-treated with bisphenol A] results in decreased expression of COL6A1 mRNA (PMID 28628672)
- [INS protein co-treated with Dexamethasone co-treated with 1-Methyl-3-isobutylxanthine co-treated with Indomethacin co-treated with bisphenol S] results in decreased expression of COL6A1 mRNA (PMID 28628672)
- [Dexamethasone co-treated with 8-Bromo Cyclic Adenosine Monophosphate co-treated with 1-Methyl-3-isobutylxanthine] results in decreased expression of COL7A1 mRNA (PMID 16997883)
- [INS protein co-treated with Dexamethasone co-treated with 1-Methyl-3-isobutylxanthine co-treated with Indomethacin co-treated with bisphenol A] results in decreased expression of COL7A1 mRNA (PMID 28628672)
- [INS protein co-treated with Dexamethasone co-treated with 1-Methyl-3-isobutylxanthine co-treated with Indomethacin co-treated with bisphenol F] results in decreased expression of COL7A1 mRNA (PMID 28628672)
- [INS protein co-treated with Dexamethasone co-treated with 1-Methyl-3-isobutylxanthine co-treated with Indomethacin] results in increased expression of COL8A1 mRNA (PMID 28628672)
- [INS protein co-treated with Dexamethasone co-treated with 1-Methyl-3-isobutylxanthine co-treated with Indomethacin] results in decreased expression of COL8A2 mRNA (PMID 28628672)
- [INS protein co-treated with Dexamethasone co-treated with 1-Methyl-3-isobutylxanthine co-treated with Indomethacin co-treated with bisphenol A] results in increased expression of COLEC11 mRNA (PMID 28628672)
- [INS protein co-treated with Dexamethasone co-treated with 1-Methyl-3-isobutylxanthine co-treated with Indomethacin co-treated with bisphenol F] results in increased expression of COLEC11 mRNA (PMID 28628672)
- [INS protein co-treated with Dexamethasone co-treated with 1-Methyl-3-isobutylxanthine co-treated with Indomethacin co-treated with bisphenol S] results in increased expression of COLEC11 mRNA (PMID 28628672)
- [INS protein co-treated with Dexamethasone co-treated with 1-Methyl-3-isobutylxanthine co-treated with Indomethacin co-treated with bisphenol A] results in increased expression of COLGALT2 mRNA (PMID 28628672)
- [INS protein co-treated with Dexamethasone co-treated with 1-Methyl-3-isobutylxanthine co-treated with Indomethacin co-treated with bisphenol F] results in increased expression of COLGALT2 mRNA (PMID 28628672)
- [INS protein co-treated with Dexamethasone co-treated with 1-Methyl-3-isobutylxanthine co-treated with Indomethacin co-treated with bisphenol F] results in increased expression of COMMD1 mRNA (PMID 28628672)
- [INS protein co-treated with Dexamethasone co-treated with 1-Methyl-3-isobutylxanthine co-treated with Indomethacin co-treated with bisphenol A] results in increased expression of COMMD10 mRNA (PMID 28628672)
- [INS protein co-treated with Dexamethasone co-treated with 1-Methyl-3-isobutylxanthine co-treated with Indomethacin co-treated with bisphenol A] results in increased expression of COMMD2 mRNA (PMID 28628672)
- [INS protein co-treated with Dexamethasone co-treated with 1-Methyl-3-isobutylxanthine co-treated with Indomethacin co-treated with bisphenol F] results in increased expression of COMMD6 mRNA (PMID 28628672)
- [INS protein co-treated with Dexamethasone co-treated with 1-Methyl-3-isobutylxanthine co-treated with Indomethacin co-treated with bisphenol S] results in increased expression of COMMD6 mRNA (PMID 28628672)
- [INS protein co-treated with Dexamethasone co-treated with 1-Methyl-3-isobutylxanthine co-treated with Indomethacin co-treated with bisphenol F] results in increased expression of COPG1 mRNA (PMID 28628672)
- [INS protein co-treated with Dexamethasone co-treated with 1-Methyl-3-isobutylxanthine co-treated with Indomethacin co-treated with bisphenol A] results in decreased expression of COPS7A mRNA (PMID 28628672)
- [INS protein co-treated with Dexamethasone co-treated with 1-Methyl-3-isobutylxanthine co-treated with Indomethacin co-treated with bisphenol F] results in increased expression of COPZ1 mRNA (PMID 28628672)
- [INS protein co-treated with Dexamethasone co-treated with 1-Methyl-3-isobutylxanthine co-treated with Indomethacin co-treated with bisphenol A] results in increased expression of COPZ2 mRNA (PMID 28628672)
- [INS protein co-treated with Dexamethasone co-treated with 1-Methyl-3-isobutylxanthine co-treated with Indomethacin co-treated with bisphenol F] results in increased expression of COPZ2 mRNA (PMID 28628672)
